# GTPase
KEGG ortholog K03979
Symbol: obgE, cgtA, MTG2
EC: 3.6.5.-

Functional classification
- KEGG Orthology (KO) > Brite Hierarchies > Protein families: genetic information processing > Ribosome biogenesis
- Ribosome biogenesis > Eukaryotic type > Other ribosome biogenesis factors > GTPases
- Ribosome biogenesis > Prokaryotic type > GTPases

Genes in model organisms
- Homo sapiens (human): MTG2
- Mus musculus (house mouse): Mtg2
- Drosophila melanogaster (fruit fly): CG13390
- Caenorhabditis elegans (nematode): M01E5.2
- Saccharomyces cerevisiae (budding yeast): MTG2
- Escherichia coli K-12 MG1655: obgE
- Bacillus subtilis subsp. subtilis 168: obgE
- Rattus norvegicus (rat): Mtg2
- Danio rerio (zebrafish): mtg2
- Mycobacterium tuberculosis H37Rv: obg
- Pseudomonas aeruginosa PAO1: obg
- Synechocystis sp. PCC 6803: slr1090

Cross-references
- COG: COG0536

References
- Jiang M et al. The Escherichia coli GTPase CgtAE is involved in late steps of large ribosome assembly. J Bacteriol 188:6757-70 (2006) doi:10.1128/JB.00444-06
- Kotani T et al. Human G-proteins, ObgH1 and Mtg1, associate with the large mitochondrial ribosome subunit and are involved in translation and assembly of respiratory complexes. Nucleic Acids Res 41:3713-22 (2013) doi:10.1093/nar/gkt079
